Pathway figure: Selected examples of structural analysis of modified polysaccharides by mass spectrometry
Paper: Remodeling bacterial polysaccharides by metabolic pathway engineering. Wen Yi, et al. Proc Natl Acad Sci U S A. 2009 Mar 17;106(11):4207-4212. PMC2657399, Fig. 4

Caption: Selected examples of structural analysis of modified polysaccharides by mass spectrometry. Major peaks in the spectra correspond to different fragments of repeating unit structures. The information was obtained by selecting the ion at m/z 204.2, which corresponds to the HexNAc oxonium ion, as a precursor to perform precursor ion scan experiments. The peaks corresponding to the fragments containing fucose or fucose analogs are circled in red.
